Isopentenyl diphosphate biosynthesis via DXP pathway in Vibrio atlanticus (strain LGP32) (Vibrio splendidus (strain Mel32))

Class: Isoprenoid biosynthesis

Sub-pathway: isopentenyl diphosphate from 1-deoxy-D-xylulose 5-phosphate
Step 2 of 6: 2-C-methyl-D-erythritol 4-phosphate cytidylyltransferase, gene ispD (VS_2605), UniProt B7VK66, EC 2.7.7.60
  2-C-methyl-D-erythritol 4-phosphate + CTP + H(+) = 4-CDP-2-C-methyl-D-erythritol + diphosphate [RHEA:13429]
  Function: Catalyzes the formation of 4-diphosphocytidyl-2-C-methyl-D-erythritol from CTP and 2-C-methyl-D-erythritol 4-phosphate (MEP).
  Evidence for the pathway: by sequence model
Step 3 of 6: 4-diphosphocytidyl-2-C-methyl-D-erythritol kinase, gene ispE (VS_0749), UniProt B7VKH0, EC 2.7.1.148
  4-CDP-2-C-methyl-D-erythritol + ATP = 4-CDP-2-C-methyl-D-erythritol 2-phosphate + ADP + H(+) [RHEA:18437]
  Function: Catalyzes the phosphorylation of the position 2 hydroxy group of 4-diphosphocytidyl-2C-methyl-D-erythritol.
  Evidence for the pathway: by sequence model
Step 5 of 6: 4-hydroxy-3-methylbut-2-en-1-yl diphosphate synthase (flavodoxin), gene ispG (VS_0619), UniProt B7VJT8, EC 1.17.7.3
  (2E)-4-hydroxy-3-methylbut-2-enyl diphosphate + oxidized [flavodoxin] + H2O + 2 H(+) = 2-C-methyl-D-erythritol 2,4-cyclic diphosphate + reduced [flavodoxin] [RHEA:43604]
  Cofactors: [4Fe-4S] cluster
  Function: Converts 2C-methyl-D-erythritol 2,4-cyclodiphosphate (ME-2,4cPP) into 1-hydroxy-2-methyl-2-(E)-butenyl 4-diphosphate.
  Evidence for the pathway: by sequence model
